kdrl (ZFIN:ZDB-GENE-000705-1)
Organism: Danio rerio
Type: Gene Ontology causal activity model

Annotated activities:
- kdrl acts causally upstream of or within artery morphogenesis [mutant phenotype: PMID 18656453]
- kdrl acts causally upstream of or within sprouting angiogenesis [genetic interaction: PMID 23462469]
- kdrl acts causally upstream of or within embryonic heart tube development [mutant phenotype: PMID 16170785]
- kdrl acts causally upstream of or within angiogenesis [mutant phenotype: PMID 25171174]
- kdrl acts causally upstream of or within blood vessel development [genetic interaction: PMID 23462469]
- kdrl acts causally upstream of or within thyroid gland development [mutant phenotype: PMID 16968815]